Reaction class: C8x-C8y:*-O1a:C8y+C8y-C8y+C8y; N1b-N1a:O1b-*:C8y-C8y; O1b-O1a:N1b+*-*+C8y:*-*
KEGG reaction class RC02114 (atom-type changes at the reaction centre, the different atoms and the matched atoms)

[Substrate-product pairs]
  2,4-Dihydroxylamino-6-nitrotoluene / 2-Amino-5-hydroxyl-4-hydroxylamino-6-nitrotoluene

[Reactions]
  2,4-Dihydroxylamino-6-nitrotoluene <=> 2-Amino-5-hydroxyl-4-hydroxylamino-6-nitrotoluene (R08048)
